Rnf125 (MGI:MGI:1914914)
GO-CAM causal activity model. Organism: Mus musculus.

Annotated activities:
- Rnf125 acts causally upstream of or within cellular response to leukemia inhibitory factor [expression pattern: PMID 20439489]